Text mining of the figure suggests these Homo sapiens genes: LINC01123, ADPGK-AS1, SNHG14, NONO, CREB1, BSG, G6PD, PGK1, HOXA11-AS, CRYBG3, UCA1, LINC00243, PDE2A, LINC01537
Text mining of the figure suggests these Mus musculus genes: Myc, Snhg14, Nono, Creb1, Bsg, Pgk1, Crybg3, Hif1a, Pde2a

Caption: Glucose metabolism. The chart illustrates the regulation mechanism of different LncRNAs on glucose metabolism in lung cancer cells. These lncRNAs influence the abundance of glucose metabolic enzymes, glucose uptake, and the expression of related transcription factors through various pathways, in order to adapt to their rapid growth, metastasis and immune escape. The following is a supplement to the specific mechanisms in the figures: CYB561-5: Interacts with Bsg protein and stimulates the expression of HK2 and PFK1; DUXAP8 & FAM83A-AS1: Upregulate HIF-1α and glycolysis-related enzymes, and target miR-203-3p to boost HK2 expression; AL355338: Binds with ENO1 to enhance cellular glycolysis and drive malignant evolution of NSCLC via EGFR - AKT.; BC200 & HOXA11-AS: Function as a molecular sponge for miR-148b-3p to promote PKM2 expression; LINC00243: Sequesters miR-507 to enhance PDK4 expression; lnc-IGFBP4-1: Mainly localizes in the nucleus, regulates the transcription of glycolysis - related genes like GLUT1, PKM2, and HK2, and increases the expression of glycolysis - associated enzymes; SNHG14: Acts as a molecular sponge for miR-206, upregulates G6PD expression, and helps tumor cells combat oxidative stress, participate in antioxidant synthesis, and generate free radicals; KIMAT1 & LncCRYBG3: Activate mTOR to promote MYC transcription, and bind with LDH; LINC01123 competes with miR-199a-5p to relieve the suppression of c-Myc mRNA, and also participates in the progression of lung adenocarcinoma via the ZEB1/LINC01123/miR-499b-5p/NOTCH1 axis; MetaLnc9: Forms a NONO/CRTC/CREB1 complex in the nucleus to interfere with transcription, and binds with PGK1 in the cytoplasm to prevent its degradation and activate the Akt/mTOR pathway; AC020978: Under the regulation of HIF-1α binding site in the upstream region, it is inversely regulated by hypoxic conditions and HIF-1α . It binds to and stabilizes PKM2, modulates the interaction between PKM2 and HIF-1α to enhance the transcriptional activity of HIF-1α , and also binds to MDH2 to activate the PI3K-AKT pathway; LINC01537, mainly located in the cytoplasm, stabilizes PDE2A mRNA, enhancing its expression, and thus inhibits mitochondrial respiration and the Warburg effect. When its expression is down - regulated in lung cancer cell mitochondria, PDE2A expression decreases correspondingly, regulating mitochondrial biological activity and the Warburg effect. The image is created with Figdraw
Paper: “Molecular pigeon” network of lncRNA and miRNA: decoding metabolic reprogramming in patients with lung cancer. Mingxiao Li, et al. Front Oncol. 2025;15(NA). PMC12310638, F2
Pathway figure: Glucose metabolism
